UCP3: pathway-derived functional interactions
Reactome functional interaction network. Organism: Homo sapiens.

UCP3 is acted on by [expression control] PPARA, PPARD.